Reactions and enzymes of one metabolic pathway
1. O-phospho-L-serine + sulfite = L-cysteate + phosphate
   enzyme: cysteate synthase (EC 2.5.1.76)
   note: natural substrates
   ids: MetaCyc RXN-11108; SABIO-RK 13216; BRENDA BR49121
2. L-cysteate + 2-oxoglutarate = 3-sulfopyruvate + L-glutamate
   enzyme: aspartate transaminase (EC 2.6.1.1) [Homo sapiens GOT1L1, GOT1, GOT2; Mus musculus Got1l1, Got1, Got2; Saccharomyces cerevisiae S288C AAT2, AAT1; Escherichia coli K-12 aspC; Arabidopsis thaliana ASP1, ASP2, ASP3, ASP4, ASP5, PAT; Bacillus subtilis subsp. subtilis str. 168 aspB, yhdR]
   note: Evidence suggests that in mammals mitochondrial aspartate aminotransferase (EC 2.6.1.1) catalyzes this reaction in the degradation of |FRAME: PHE| |CITS: [4623131] [16640556] [17442055]|.  Some bacteria that degrade |FRAME: CPD-11799| possess a cysteate aminotransferase, which is presumed to be identical to EC 2.6.1.1 |CITS: [19581363]|.; natural substrates
   ids: KEGG R02433; MetaCyc RXN-11737; BRENDA BS423733
3. sulfoacetaldehyde + L-cysteine = H+ + 2-(sulfomethyl)thiazolidine-4-carboxylate + H2O
   enzyme: no enzyme assigned
   note: natural substrates
   ids: MetaCyc R232-RXN
4. 2-(sulfomethyl)thiazolidine-4-carboxylate + H+ + reduced two electron carrier = sulfoethylcysteine + oxidized electron carrier
   enzyme: no enzyme assigned
   note: natural substrates, generic
   ids: MetaCyc R233-RXN
5. 3-sulfopyruvate = 2-sulfoacetaldehyde + CO2
   enzyme: sulfopyruvate decarboxylase (EC 4.1.1.79); phosphonopyruvate decarboxylase (EC 4.1.1.82)
   note: Requires thiamine diphosphate; natural substrates
   ids: KEGG R05774; MetaCyc R231-RXN; SABIO-RK 5366; BRENDA BR47974
6. sulfoethylcysteine + H2O = ammonium + coenzyme M + pyruvate
   enzyme: no enzyme assigned
   note: natural substrates
   ids: MetaCyc R234-RXN
Gene names in square brackets are Swiss-Prot proteins with that EC number.

Pathway: coenzyme M biosynthesis II (MetaCyc pathway; reactions matched in BKMS-react)